15-methyl-trans-hexa-dec-2-enoyl-ACP (cpd11543) in ModelSEED biochemistry

formula C28H51N2O8PRS, charge -1, mass 607.0

Formed in:
- 15-methyl-3-hydroxy-hexa-decanoyl-ACP <=> H2O + 15-methyl-trans-hexa-dec-2-enoyl-ACP (rxn05406, EC 4.2.1.0)
Consumed in:
- NADPH + H+ + 15-methyl-trans-hexa-dec-2-enoyl-ACP <=> NADP + 15-methyl-hexa-decanoyl-ACP (rxn05407, EC 1.3.1.0)
- NADH + H+ + 15-methyl-trans-hexa-dec-2-enoyl-ACP <=> NAD + 15-methyl-hexa-decanoyl-ACP (rxn05444, EC 1.3.1.0)